MNXR179278: 1.5.1.8-RXN

Reaction: L-lysine + 2-oxoglutarate + NADPH = NADP(+) + L-saccharopine
Not balanced or not checked.
Compounds:
- L-lysine (MNXM1364268; chebi:32551), C6H15N2O2, charge 1, SMILES [NH3+]CCCC[C@H]([NH3+])C(=O)[O-]
- 2-oxoglutarate (MNXM1368744; chebi:16810), C5H4O5, charge -2, SMILES O=C([O-])CCC(=O)C(=O)[O-]
- NADPH (MNXM738702; chebi:57783), C21H26N7O17P3, charge -4, SMILES NC(=O)C1=CN([C@@H]2O[C@H](COP(=O)([O-])OP(=O)([O-])OC[C@H]3O[C@@H](N4C=NC5=C4N=CN=C5N)[C@H](OP(=O)([O-])[O-])[C@@H]3O)[C@@H](O)[C@H]2O)C=CC1
- NADP(+) (MNXM5; chebi:58349), C21H25N7O17P3, charge -3, SMILES NC(=O)C1=CC=C[N+]([C@@H]2O[C@H](COP(=O)([O-])OP(=O)([O-])OC[C@H]3O[C@@H](N4C=NC5=C4N=CN=C5N)[C@H](OP(=O)([O-])[O-])[C@@H]3O)[C@@H](O)[C@H]2O)=C1
- L-saccharopine (MNXM735171; chebi:57951), C11H19N2O6, charge -1, SMILES [NH3+][C@@H](CCCC[NH2+][C@@H](CCC(=O)[O-])C(=O)[O-])C(=O)[O-]
EC numbers: 1.5.1.8 (saccharopine dehydrogenase (NADP(+), L-lysine-forming))

The same reaction in each source database:
- ModelSEED rxn30567 (1.5.1.8-RXN; reac_29): NADP + Saccharopine = NADPH + 2-Oxoglutarate + L-Lysine
